MNXR205097: reaction in the MetaNetX namespace

Reaction: 1-Acylglycerol-3P-9-Eicose + CoA = sn-glycerol 3-phosphate + (9Z)-eicosenoyl-CoA
Mass and charge balanced.

The same reaction in each source database:
- VMH HMR_0510: Glycerol 3-phosphate + 9Z-Eicosenoyl Coenzyme A => Coenzyme A + 1-Acylglycerol-3P-9-Eicose
